# N1b-N1c:*-C1y:C1a+C5a-C1a+C5a
KEGG reaction class RC02109 (atom-type changes at the reaction centre, the different atoms and the matched atoms)

## Substrate-product pairs
3,6,8-Trimethylallantoin / N,N'-Dimethylurea

## Reactions
3,6,8-Trimethylallantoin + 2 H2O <=> N,N'-Dimethylurea + N-Methylurea + Glyoxylate (R07982)

## Pathways
Caffeine metabolism (rn00232)
Microbial metabolism in diverse environments (rn01120)
